# (Gal4,6Pyr)1 (Glc)4 (Glc4,6Pyr)1 (GlcA)1 (L4-en-thrHexA)1
KEGG glycan G05740

Properties:
Mass: 1481.2
Composition: (Gal4,6Pyr)1 (Glc)4 (Glc4,6Pyr)1 (GlcA)1 (L4-en-thrHexA)1

Comment:
Pyr:1-carboxyethylidene (pyruvic acid acetal)

Cross-references:
CCSD
GlyTouCan: G21171WF
JCGGDB: JCGG-STR011885
